Relations of Homo sapiens KCNF1 in Comparative Toxicogenomics Database, through Pathway Commons
Gene-to-gene relations here were derived automatically, often by joining two papers through a shared chemical. They need not mean that one gene acts on the other.

KCNF1 has its expression controlled by ESR2 [PMID 20404318].
KCNF1 is affected by 17beta-estradiol [PMID 20404318, 23019147, 31614463, 36828454]; Butylparaben [PMID 17121429]; Delta(9)-tetrahydrocannabinol [PMID 29691375]; N(alpha)-methyl-L-tryptophan [PMID 31054353]; Resveratrol [PMID 23557933]; S-(1,2-dichlorovinyl)-L-cysteine [PMID 35811015]; acrylamide [PMID 32763439]; benzo[a]pyrene [PMID 20064835, 27901495]; benzo[a]pyrene diol epoxide I [PMID 20382639]; bisphenol A [PMID 19371625, 32156529, 36828454]; butanal [PMID 30002397]; diethylstilbestrol [PMID 19371625]; ethylparaben [PMID 37690743]; genistein [PMID 19371625, 23019147, 32186404]; heptanal [PMID 30002397]; hexanal [PMID 30002397]; lipopolysaccharide [PMID 35811015]; methylparaben [PMID 17121429]; niclosamide [PMID 36318118]; nonanal [PMID 30002397]; octanal [PMID 30002397]; pentanal [PMID 26079696, 30002397]; propanal [PMID 30002397]; temozolomide [PMID 31758290]; valproic acid [PMID 29154799].
KCNF1 is affected by zearalenone [PMID 19371625, 36828454].